Enzyme: EPHB4 (EPH receptor B4)
Species: Homo sapiens
Database: iPTMnet

Substrates (phosphorylation sites) (1):
- SDC3 (syndecan 3): Y409 (HPRD); Y419 (HPRD); Y431 (HPRD); PMID 9388509
